# Sox10 (SRY (sex determining region Y)-box 10)

Organism: Mus musculus
Source: TRRUST v2
Content: regulatory links found by sentence-based text mining and checked by hand

Activated targets (7):
- Dct (dopachrome tautomerase): PMID 15250937, 16857183, 14706856
- Dhh (desert hedgehog): PMID 22514309
- Egr2 (early growth response 2): PMID 23575864
- Mitf (melanogenesis associated transcription factor): PMID 10942418, 10938265
- Mpz (myelin protein zero): PMID 10757804, 17325040, 10931919
- Ret (ret proto-oncogene): PMID 20696247, 20977903
- Tyr (tyrosinase): PMID 17516925

Targets, direction not stated (5):
- Aatk (apoptosis-associated tyrosine kinase): PMID 22064487
- Hes5 (hes family bHLH transcription factor 5): PMID 17006542
- L1cam (L1 cell adhesion molecule): PMID 20696247
- Olig2 (oligodendrocyte transcription factor 2): PMID 17098222
- Sufu (SUFU negative regulator of hedgehog signaling): PMID 21098272
